Relations of Homo sapiens DHX15 in Comparative Toxicogenomics Database, through Pathway Commons
Pathway Commons computed the links between genes from records about chemicals. Many just mean that two genes share a chemical or a treatment in the cited papers.

DHX15 has its state changed by AQP7 [PMID 11972053, 32406909]; AQP9 [PMID 11972053, 19341753, 32406909]; AS3MT [PMID 28537708, 32406909]; CTSL [PMID 23968587, 32406909]; GSTO1 [PMID 16930657, 32406909]; OGA; PNP [PMID 12928150, 19248796, 32406909]; SLCO1B1 [PMID 16479312, 32406909].
DHX15 is affected by 2,2',4,4'-Tetrabromodiphenyl ether [PMID 31675489]; 2,4,6-tribromophenol [PMID 31675489]; 2,4-dibromophenyl 2,4,6-tribromophenyl ether [PMID 31675489]; 5-fluorouracil [PMID 16584549]; Arsenic Trioxide [PMID 29163777]; Bisphenol B [PMID 34186270]; Delta(9)-tetrahydrocannabinol [PMID 15454482]; Resveratrol [PMID 23557933]; Yessotoxin [PMID 30679557]; aflatoxin B1 [PMID 27153756]; all-trans-retinoic acid [PMID 29163777]; aristolochic acid A [PMID 33212167]; arsenite(3-) [PMID 32406909]; benzo[a]pyrene [PMID 27901495]; benzo[a]pyrene diol epoxide I [PMID 19150397, 26238291]; bisphenol A [PMID 33670352, 37567409]; copper(II) sulfate [PMID 19549813]; cyclosporin A [PMID 27989131]; decabromodiphenyl ether [PMID 31675489]; deguelin [PMID 33512557]; dicrotophos [PMID 28302478]; enzyme inhibitor [PMID 23301498]; hydrogen peroxide [PMID 20044591]; ivermectin [PMID 32959892]; mercury dibromide [PMID 26272509].
DHX15 is affected by methylparaben [PMID 31745603]; phenylmercury acetate [PMID 26272509]; pinosylvin [PMID 23333577]; progesterone [PMID 18037150]; ribonucleotide; rotenone [PMID 33512557]; sodium arsenite [PMID 30528433]; tebufenpyrad [PMID 33512557]; torkinib [PMID 30679557]; trichostatin A [PMID 28542535]; valproic acid [PMID 26272509, 28001369].
DHX15 is in a complex with G3BP1.